MNXR206090: reaction in the MetaNetX namespace

Reaction: Molybdate (MNXM1582844) [side 1] = Molybdate (MNXM1582844) [side 2]
Mass and charge balanced. Transport between compartments.
Compounds:
- Molybdate (MNXM1582844; vmhM:mobd), H2MoO4, charge 0, SMILES O.O.[H][O-].[H][O-].[Mo+2]

The same reaction in each source database:
- VMH MOBDtex: Molybdate [extracellular] => Molybdate [periplasm]
